Caption: Metabolic interactions enabling commensal coculture growth of S. oneidensis/pGUT2 and G. sulfurreducens. S. oneidensis oxidizes glycerol via an engineered glycerol utilization pathway (GlpF, glycerol facilitator; GlpK, glycerol kinase; GlpD, glycerol-3-P dehydrogenase; TpiA, triose phosphate isomerase) and secretes acetate that is used as a carbon source by G. sulfurreducens. Cross-feeding of acetate from S. oneidensis/pGUT2 to G. sulfurreducens is represented by the black arrow. Both organisms couple metabolic oxidation reactions to the respiration of fumarate (FccA and Frd represent fumarate reductase in S. oneidensis and G. sulfurreducens, respectively).
Paper: Engineering Cooperation in an Anaerobic Coculture. Aunica L. Kane, et al. Appl Environ Microbiol. 2021 Jun;87(11):e02852-20. PMC8208160, F1
Pathway figure: Engineering Cooperation in an Anaerobic Coculture
